Organism: Burkholderia ambifaria (strain ATCC BAA-244 / DSM 16087 / CCUG 44356 / LMG 19182 / AMMD) (Burkholderia cepacia (strain AMMD))

Sub-pathway: L-arginine from L-ornithine and carbamoyl phosphate
Step 2 of 3: Argininosuccinate synthase, gene argG (Bamb_5452), UniProt Q0B4C4, EC 6.3.4.5
  L-citrulline + L-aspartate + ATP = 2-(N(omega)-L-arginino)succinate + AMP + diphosphate + H(+) [RHEA:10932]
  Location: Cytoplasm
  Evidence for the pathway: by sequence model

Sub-pathway: N(2)-acetyl-L-ornithine from L-glutamate
Step 2 of 4: Acetylglutamate kinase, gene argB (Bamb_3143), UniProt Q0BAX4, EC 2.7.2.8
  N-acetyl-L-glutamate + ATP = N-acetyl-L-glutamyl 5-phosphate + ADP [RHEA:14629]
  Location: Cytoplasm
  Function: Catalyzes the ATP-dependent phosphorylation of N-acetyl-L-glutamate.
  Evidence for the pathway: by sequence model
Step 3 of 4: N-acetyl-gamma-glutamyl-phosphate reductase, gene argC (Bamb_4978), UniProt Q0B5P6, EC 1.2.1.38
  N-acetyl-L-glutamate 5-semialdehyde + phosphate + NADP(+) = N-acetyl-L-glutamyl 5-phosphate + NADPH + H(+) [RHEA:21588]
  Location: Cytoplasm
  Evidence for the pathway: by sequence model

Pathway: L-arginine biosynthesis (amino-acid biosynthesis) in Burkholderia ambifaria (strain ATCC BAA-244 / DSM 16087 / CCUG 44356 / LMG 19182 / AMMD) (Burkholderia cepacia (strain AMMD)).
